Key transcription factors of T cell exhaustion and their regulatory networks
T Cell Exhaustion in Cancer Immunotherapy: Heterogeneity, Mechanisms, and Therapeutic Opportunities. Yang Yu, et al. Adv Sci (Weinh). 2026 Jun;13(35). PMC13292197, F5

Key transcription factors of T cell exhaustion and their regulatory networks. (A) TOX, a central transcription factor in the initiation and maintenance of T cell exhaustion, is upregulated through the calcineurin‐NFAT signaling pathway. It promotes the expression of inhibitory receptors such as PD‐1 and LAG‐3, and directly suppresses the production of effector‐related molecules, including IFN‐γ, TNF, and IL‐21, thereby further impairing the anti‐tumor functionality of CD8+ T cells. (B) TCF‐1 plays a critical role in the development and survival of TPEX cells, preserving their long‐term persistence and self‐renewal capacity. Analogous to its function in memory T cells, TCF‐1 is essential for the sustained presence of T cells during chronic infections and tumor progression. (C) NFAT drives the expression of effector genes upon acute T cell activation, under conditions of chronic stimulation, unopposed NFAT—lacking cooperation with AP‐1—preferentially binds to regulatory regions of inhibitory receptor genes such as PD‐1, TIM‐3, and LAG‐3, thereby promoting T cell exhaustion. NFAT also collaborates with transcription factors, including IRF4 and BATF, to reinforce exhaustion‐associated transcriptional programs. (D) The NR4A family represents another key group of transcription factors implicated in driving T cell exhaustion. Upregulated by NFAT signaling, elevated NR4A expression enhances inhibitory receptor expression, suppresses effector cytokine production, and engages in positive feedback regulation with TOX/TOX2 to stabilize the exhausted phenotype. Consequently, targeting these transcription factors and their upstream signaling pathways—through strategies such as direct inhibition (e.g., TOX), modulation of expression levels (e.g., TCF‐1), or disruption of cooperative interactions (e.g., restoring the NFAT/AP‐1 balance)—holds significant therapeutic potential for reversing T cell dysfunction and reconstituting anti‐tumor immune responses. Abbreviations: TOX, thymocyte selection–associated high mobility group box protein; PD‐1, programmed death protein 1; LAG‐3, lymphocyte‐activation gene 3; IFN‐γ, interferon‐γ; TNF, tumor necrosis factor; IL‐21, Interleukin‐21; HCC, hepatocellular carcinoma; AP‐1, activator protein‐1; TIM‐3, T cell immunoglobulin domain and mucin domain‐3; IRF4, interferon regulatory factor 4; BATF, basic leucine zipper ATF‐like transcription factor; NFAT, nuclear factor of activated T cell; NR4A, nuclear receptor 4A; TCF‐1, T cell factor 1; LCMV, lymphocytic choriomeningitis virus; TCR, T cell receptor; TPEX cell, precursor exhausted T cell; TEX‐int cell, intermediate exhausted T cell

Candidate Homo sapiens genes, from OCR of the figure and alias matching: TOX, BATF, LAG3, TNF, FOXP3, NR4A3, CD28, BCL2
